Organism: Bacillus subtilis 168
Source: SubtiWiki

Genes in order:
1. ycgF (BSU_03090): unknown
2. ycgG (BSU_03100): unknown

Operon: ycgF to ycgG operon
